# central kinetochore subunit CTF19
KEGG ortholog K11554
Symbol: CTF19

[Genes in model organisms]
Saccharomyces cerevisiae (budding yeast): CTF19
